An enzyme

[Reaction]
[protein]-Npi-phospho-L-histidine + L-ascorbate[side 1] = [protein]-L-histidine + L-ascorbate 6-phosphate[side 2]

[Reactions in KEGG]
Protein N(pi)-phospho-L-histidine + Ascorbate <=> Protein histidine + L-Ascorbate 6-phosphate (R07671)

[Substrates]
[protein]-Npi-phospho-L-histidine; L-ascorbate[side 1]

[Products]
[protein]-L-histidine; L-ascorbate 6-phosphate[side 2]

[Pathways]
Ascorbate and aldarate metabolism (map00053)
Metabolic pathways (map01100)
Microbial metabolism in diverse environments (map01120)

Name of this enzyme: protein-Npi-phosphohistidine---L-ascorbate phosphotransferase
EC 2.7.1.194
Class: Transferases > Transferring phosphorus-containing groups > Phosphotransferases with an alcohol group as acceptor
Systematic name: protein-Npi-phospho-L-histidine:L-ascorbate Npi-phosphotransferase
Also called: ulaABC (gene names); L-ascorbate PTS permease; EIISga; Enzyme IISga; Enzyme IIUla

[Comment]
This enzyme is a component (known as enzyme II) of a phosphoenolpyruvate (PEP)-dependent, sugar transporting phosphotransferase system (PTS). The system, which is found only in prokaryotes, simultaneously transports its substrate from the periplasm or extracellular space into the cytoplasm and phosphorylates it. The phosphate donor, which is shared among the different systems, is a phospho-carrier protein of low molecular mass that has been phosphorylated by EC 2.7.3.9 (phosphoenolpyruvate---protein phosphotransferase). Enzyme II, on the other hand, is specific for a particular substrate, although in some cases alternative substrates can be transported with lower efficiency. The reaction involves a successive transfer of the phosphate group to several amino acids within the enzyme before the final transfer to the substrate.

[Orthologs]
ascorbate PTS system EIIB component (ulaB, sgaB, K02822): E. coli ulaB
ascorbate PTS system EIIA or EIIAB component (ulaC, sgaA, K02821): E. coli ulaC

[History]
EC 2.7.1.194 created 1972 as EC 2.7.1.69, part transferred 2016 to EC 2.7.1.194

[References]
Zhang Z et al. The ascorbate transporter of Escherichia coli. J Bacteriol 185:2243-50 (2003) PMID:12644495
Hvorup R et al. Bioinformatic analyses of the bacterial L-ascorbate phosphotransferase system permease family. J Mol Microbiol Biotechnol 6:191-205 (2003) PMID:15153772
Luo P et al. Crystal structure of a phosphorylation-coupled vitamin C transporter. Nat Struct Mol Biol 22:238-41 (2015) PMID:25686089
